linoleate 8R-lipoxygenase
Rhea reaction RHEA:25395

Enzyme classification: EC 1.13.11.60, linoleate 8R-lipoxygenase
Equation: (9Z,12Z)-octadecadienoate + O2 = (8R,9Z,12Z)-8-hydroperoxyoctadeca-9,12-dienoate
Left side:
- (9Z,12Z)-octadecadienoate [linoleate]: CHEBI:30245; formula C18H31O2, charge -1; SMILES CCCCC/C=C\C/C=C\CCCCCCCC(=O)[O-]
- O2 [dioxygen]: CHEBI:15379; formula O2, charge 0; SMILES O=O
Right side:
- (8R,9Z,12Z)-8-hydroperoxyoctadeca-9,12-dienoate [8(R)-HPODE(1−)]: CHEBI:58659; formula C18H31O4, charge -1; SMILES CCCCC/C=C\C/C=C\[C@@H](CCCCCCC(=O)[O-])OO
Reaction SMILES (left to right): CCCCC/C=C\C/C=C\CCCCCCCC(=O)[O-].O=O>>CCCCC/C=C\C/C=C\[C@@H](CCCCCCC(=O)[O-])OO
Status: approved, chemically balanced.
Gene Ontology function: GO:0052878 linoleate 8R-lipoxygenase activity
Cross-references: MetaCyc RXN-12756; KEGG R07061

Enzymes curated in Swiss-Prot (8 proteins, 7 organisms):
- Aspergillus fumigatus (strain ATCC MYA-4609 / CBS 101355 / FGSC A1100 / Af293) (Neosartorya fumigata): ppoA, Psi-producing oxygenase A (Q4WPX2); ppoC, Linoleate 10R-lipoxygenase (Q4WY82; physiological direction left-to-right; experimental; PMID:19289462)
- Aspergillus nidulans (Emericella nidulans): ppoA, Psi-producing oxygenase A (Q6RET3; experimental; PMID:19286665)
- Colletotrichum graminicola (strain M1.001 / M2 / FGSC 10212) (Maize anthracnose fungus) (Glomerella graminicola): GLRG_10013, Linoleate 8R-lipoxygenase (E3QVI1; physiological direction left-to-right; experimental; PMID:26438098)
- Gaeumannomyces graminis (Turf grass take-all root rot fungus) (Rhaphidophora graminis): Linoleate diol synthase (Q9UUS2; experimental; PMID:8662736)
- Pyricularia oryzae (strain 70-15 / ATCC MYA-4617 / FGSC 8958) (Rice blast fungus) (Magnaporthe oryzae): MGG_13239, 7,8-linoleate diol synthase (G4N4J5; physiological direction left-to-right; experimental; PMID:20023302, PMID:25121983)
- Aspergillus fumigatus (strain CBS 144.89 / FGSC A1163 / CEA10) (Neosartorya fumigata): ppoA, Psi-producing oxygenase A (B0Y6R2)
- Aspergillus nidulans (strain FGSC A4 / ATCC 38163 / CBS 112.46 / NRRL 194 / M139) (Emericella nidulans): ppoA, Psi-producing oxygenase A (G5EB19)

Literature: PMID:19286665, PMID:20023302, PMID:18586008, PMID:26438098, PMID:25121983
